MIR4462 (Homo sapiens): relations recorded in Comparative Toxicogenomics Database

MIR4462 is affected by cyclosporin A [PMID 27989131].